MNXR162803: reaction in the MetaNetX namespace

Reaction: Octanoyl acyl carrier protein (MNXM1093477) + NADP(+) (MNXM5) = Trans oct-2-enoyl-[acp] (MNXM1094300) + NADPH (MNXM738702)
Not balanced or not checked.

The same reaction in each source database:
- BiGG T2ORO: Nicotinamide adenine dinucleotide phosphate + Octanoyl acyl carrier protein = H+ + Nicotinamide adenine dinucleotide phosphate - reduced + Trans oct-2-enoyl-[acp]
